BioModels BIOMD0000000407: Schliemann2011_TNF_ProAntiApoptosis

Organism: Homo sapiens
Publication: PMID 22204418
Annotated as: KEGG map04210, GO:0006915

This model is from the article:
Heterogeneity Reduces Sensitivity of Cell Death for TNF-Stimuli
Schliemann M, Bullinger E, Borchers S, Allgower F, Findeisen R, Scheurich P. BMC Syst Biol. 2011 Dec 28;5(1):204. 22204418 ,
Abstract:
BACKGROUND:
Apoptosis is a form of programmed cell death essential for the maintenance of homeostasis and the removal of potentially damaged cells in multicellular organisms. By binding its cognate membrane receptor, TNF receptor type 1 (TNF-R1), the proinflammatory cytokine Tumor Necrosis Factor (TNF) activates pro-apoptotic signaling via caspase activation, but at the same time also stimulates nuclear factor kappaB (NF-kappaB)-mediated survival pathways. Differential dose-response relationships of these two major TNF signaling pathways have been described experimentally and using mathematical modeling. However, the quantitative analysis of the complex interplay between pro- and anti-apoptotic signaling pathways is an open question as it is challenging for several reasons: the overall signaling network is complex, various time scales are present, and cells respond quantitatively and qualitatively in a heterogeneous manner. RESULTS:
This study analyzes the complex interplay of the crosstalk of TNF-R1 induced pro- and anti-apoptotic signaling pathways based on an experimentally validated mathematical model. The mathematical model describes the temporal responses on both the single cell level as well as the level of a heterogeneous cell population, as observed in the respective quantitative experiments using TNF-R1 stimuli of different strengths and durations. Global sensitivity of the heterogeneous population was quantified by measuring the average gradient of time of death versus each population parameter. This global sensitivity analysis uncovers the concentrations of Caspase-8 and Caspase-3, and their respective inhibitors BAR and XIAP, as key elements for deciding the cell's fate. A simulated knockout of the NF-kappaB-mediated anti-apoptotic signaling reveals the importance of this pathway for delaying the time of death, reducing the death rate in the case of pulse stimulation and significantly increasing cell-to-cell variability. CONCLUSIONS:
Cell ensemble modeling of a heterogeneous cell population including a global sensitivity analysis presented here allowed us to illuminate the role of the different elements and parameters on apoptotic signaling. The receptors serve to transmit the external stimulus; procaspases and their inhibitors control the switching from life to death, while NF-kappaB enhances the heterogeneity of the cell population. The global sensitivity analysis of the cell population model further revealed an unexpected impact of heterogeneity, i.e. the reduction of parametric sensitivity.
Note: SBML model generated from Matlab system description on 12-July-2011 21:08:15 by exportSBML Copyright Eric Bullinger 2007-2011

Compartments: cytoplasm (size 3.2) GO:0005737; extracellular (size 1344) GO:0005576; nucleus (size 1.056) GO:0005634

Species
- TNFR_E: in extracellular; initial 0.005; UniProt P19438 TNFRSF1A
- TNF_E: in extracellular; initial 0.2688; UniProt P01375 TNF
- TNF:TNFR_E: symbol TNF_TNFR_E; in extracellular; initial 0; UniProt P19438 TNFRSF1A; UniProt P01375 TNF
- TNFR: in cytoplasm; initial 0.00028; UniProt P19438 TNFRSF1A
- RIP: in cytoplasm; initial 0.20256; UniProt Q13546 RIPK1
- TRADD: in cytoplasm; initial 0.29344; UniProt Q15628 TRADD
- TRAF2: in cytoplasm; initial 0.33056; UniProt Q12933 TRAF2
- FADD: in cytoplasm; initial 0.30944; UniProt Q13158 FADD
- TNF:TNFR:TRADD: symbol TNF_TNFR_TRADD; in cytoplasm; initial 0; UniProt P19438 TNFRSF1A; UniProt P01375 TNF; UniProt Q15628 TRADD
- TNFRC1: in cytoplasm; initial 0; UniProt P19438 TNFRSF1A; UniProt P01375 TNF; UniProt Q15628 TRADD; UniProt Q12933 TRAF2; UniProt Q13546 RIPK1
- TNFRCint1: in cytoplasm; initial 0; UniProt P19438 TNFRSF1A; UniProt P01375 TNF; UniProt Q15628 TRADD; UniProt Q12933 TRAF2; UniProt Q13546 RIPK1
- TNFRCint2: in cytoplasm; initial 0; UniProt P19438 TNFRSF1A; UniProt P01375 TNF; UniProt Q15628 TRADD
- TNFRCint3: in cytoplasm; initial 0; UniProt P19438 TNFRSF1A; UniProt P01375 TNF; UniProt Q15628 TRADD; UniProt Q13158 FADD
- TNFRC2: in cytoplasm; initial 0; UniProt P19438 TNFRSF1A; UniProt P01375 TNF; UniProt Q15628 TRADD; UniProt Q13158 FADD
- FLIP: in cytoplasm; initial 0.0320472; UniProt O15519 CFLAR
- TNFRC2:FLIP: symbol TNFRC2_FLIP; in cytoplasm; initial 0; UniProt P19438 TNFRSF1A; UniProt P01375 TNF; UniProt Q15628 TRADD; UniProt Q13158 FADD; UniProt O15519 CFLAR
- TNFRC2:pCasp8: symbol TNFRC2_pCasp8; in cytoplasm; initial 0; UniProt P19438 TNFRSF1A; UniProt P01375 TNF; UniProt Q15628 TRADD; UniProt Q13158 FADD; UniProt Q14790 CASP8
- TNFRC2:FLIP:FLIP: symbol TNFRC2_FLIP_FLIP; in cytoplasm; initial 0; UniProt P19438 TNFRSF1A; UniProt P01375 TNF; UniProt Q15628 TRADD; UniProt Q13158 FADD; UniProt O15519 CFLAR
- TNFRC2:pCasp8:pCasp8: symbol TNFRC2_pCasp8_pCasp8; in cytoplasm; initial 0; UniProt P19438 TNFRSF1A; UniProt P01375 TNF; UniProt Q15628 TRADD; UniProt Q13158 FADD; UniProt Q14790 CASP8
- TNFRC2:FLIP:pCasp8: symbol TNFRC2_FLIP_pCasp8; in cytoplasm; initial 0; UniProt P19438 TNFRSF1A; UniProt P01375 TNF; UniProt Q15628 TRADD; UniProt Q13158 FADD; UniProt O15519 CFLAR; UniProt Q14790 CASP8
- TNFRC2:FLIP:pCasp8:RIP:TRAF2: symbol TNFRC2_FLIP_pCasp8_RIP_TRAF2; in cytoplasm; initial 0; UniProt P19438 TNFRSF1A; UniProt P01375 TNF; UniProt Q15628 TRADD; UniProt Q13158 FADD; UniProt O15519 CFLAR; UniProt Q14790 CASP8; UniProt Q13546 RIPK1; UniProt Q12933 TRAF2
- IKK: in cytoplasm; initial 0.64; UniProt O15111 CHUK
- IKKa: in cytoplasm; initial 0; UniProt O15111 CHUK
- A20: in cytoplasm; initial 0.104434; UniProt P21580 TNFAIP3
- NFkB: in cytoplasm; initial 0.000115365; UniProt P19838 NFKB1
- IkBa: in cytoplasm; initial 0.00101518; UniProt P25963 NFKBIA
- IkBa:NFkB: symbol IkBa_NFkB; in cytoplasm; initial 0.0151032; UniProt P25963 NFKBIA; UniProt P19838 NFKB1
- PIkBa: in cytoplasm; initial 0; UniProt P25963 NFKBIA
- NFkB_N: in nucleus; initial 0.000691431; UniProt P19838 NFKB1
- IkBa_N: in nucleus; initial 0.0013839; UniProt P25963 NFKBIA
- IkBa:NFkB_N: symbol IkBa_NFkB_N; in nucleus; initial 9.00189e-05; UniProt P25963 NFKBIA; UniProt P19838 NFKB1
- A20_mRNA: in nucleus; initial 5.56657e-05; Ensembl ENST00000237289
- IkBa_mRNA: in nucleus; initial 5.31517e-05; Ensembl ENST00000216797
- XIAP_mRNA: in nucleus; initial 0.000219646; Ensembl ENST00000371199
- FLIP_mRNA: in nucleus; initial 0.000139056; Ensembl ENST00000309955
- BAR: in cytoplasm; initial 0.28789; UniProt Q9NZS9 BFAR
- XIAP: in cytoplasm; initial 7.83371; UniProt P98170 XIAP
- pCasp8: in cytoplasm; initial 3.2; UniProt Q14790 CASP8
- pCasp3: in cytoplasm; initial 0.8; UniProt P42574 CASP3
- pCasp6: in cytoplasm; initial 0.064; UniProt P55212 CASP6
- Casp8: in cytoplasm; initial 0; UniProt Q14790 CASP8
- Casp3: in cytoplasm; initial 0; UniProt P42574 CASP3
- Casp6: in cytoplasm; initial 0; UniProt P55212 CASP6
- BAR:Casp8: symbol BAR_Casp8; in cytoplasm; initial 0; UniProt Q9NZS9 BFAR; UniProt Q14790 CASP8
- XIAP:Casp3: symbol XIAP_Casp3; in cytoplasm; initial 0; UniProt P98170 XIAP; UniProt P42574 CASP3
- PARP: in cytoplasm; initial 1.66667; UniProt P09874 PARP1
- cPARP: in cytoplasm; initial 0; UniProt P09874 PARP1

Reactions
1. TNFR transport into membrane (transport): TNFR => TNFR_E
   rate = ka_1 * TNFR
   with ka_1 (TNFR transport into membrane ka) = 0.001 second^-1
2. TNFR production (production): (nothing) => TNFR
   rate = ka_2
   with ka_2 (TNFR production ka) = 2.8e-07 10^-18 mole second^-1
3. TNFR degradation (degradation): TNFR_E => (nothing)
   rate = ka_3 * TNFR_E
   with ka_3 (TNFR degradation ka) = 5.6e-05 second^-1
4. RIP turnover: (nothing) => RIP
   rate = ka_4 - kd_4 * RIP
   with ka_4 (RIP turnover ka) = 2.0256e-05 10^-18 mole second^-1, kd_4 (RIP turnover kd) = 0.0001 second^-1
5. TRADD turnover: (nothing) => TRADD
   rate = ka_5 - kd_5 * TRADD
   with ka_5 (TRADD turnover ka) = 2.9344e-05 10^-18 mole second^-1, kd_5 (TRADD turnover kd) = 0.0001 second^-1
6. TRAF2 turnover: (nothing) => TRAF2
   rate = ka_6 - kd_6 * TRAF2
   with ka_6 (TRAF2 turnover ka) = 3.3056e-05 10^-18 mole second^-1, kd_6 (TRAF2 turnover kd) = 0.0001 second^-1
7. FADD turnover: (nothing) => FADD
   rate = ka_7 - kd_7 * FADD
   with ka_7 (FADD turnover ka) = 3.0944e-05 10^-18 mole second^-1, kd_7 (FADD turnover kd) = 0.0001 second^-1
8. TNF~TNFR degradation (degradation): TNF:TNFR_E => (nothing)
   rate = ka_8 * TNF_TNFR_E
   with ka_8 (TNF~TNFR degradation ka) = 5.6e-05 second^-1
9. TNF:TNFR:TRADD degradation (degradation): TNF:TNFR:TRADD => (nothing)
   rate = ka_9 * TNF_TNFR_TRADD
   with ka_9 (TNF:TNFR:TRADD degradation ka) = 0.02352 second^-1
10. TNFR Complex1 degradation (degradation): TNFRC1 => (nothing)
   rate = ka_10 * TNFRC1
   with ka_10 (TNFR Complex1 degradation ka) = 5.6e-05 second^-1
11. TNFR Complex2 degradation (degradation): TNFRC2 => (nothing)
   rate = ka_11 * TNFRC2
   with ka_11 (TNFR Complex2 degradation ka) = 5.6e-05 second^-1
12. TNFR Complex2~FLIP degradation (degradation): TNFRC2:FLIP => (nothing)
   rate = ka_12 * TNFRC2_FLIP
   with ka_12 (TNFR Complex2~FLIP degradation ka) = 5.6e-05 second^-1
13. TNFR Complex2~FLIP~FLIP degradation (degradation): TNFRC2:FLIP:FLIP => (nothing)
   rate = ka_13 * TNFRC2_FLIP_FLIP
   with ka_13 (TNFR Complex2~FLIP~FLIP degradation ka) = 5.6e-05 second^-1
14. TNFR Complex2~Procaspase-8 degradation (degradation): TNFRC2:pCasp8 => (nothing)
   rate = ka_14 * TNFRC2_pCasp8
   with ka_14 (TNFR Complex2~Procaspase-8 degradation ka) = 5.6e-05 second^-1
15. TNFR Complex2~Procaspase-8~Procaspase-8 degradation (degradation): TNFRC2:pCasp8:pCasp8 => (nothing)
   rate = ka_15 * TNFRC2_pCasp8_pCasp8
   with ka_15 (TNFR Complex2~Procaspase-8~Procaspase-8 degradation ka) = 5.6e-05 second^-1
16. TNFR Complex2~FLIP~Procaspase-8 degradation (degradation): TNFRC2:FLIP:pCasp8 => (nothing)
   rate = ka_16 * TNFRC2_FLIP_pCasp8
   with ka_16 (TNFR Complex2~FLIP~Procaspase-8 degradation ka) = 5.6e-05 second^-1
17. TNFR Complex2~FLIP~Procaspase-8~RIP~TRAF2 degradation (degradation): TNFRC2:FLIP:pCasp8:RIP:TRAF2 => (nothing)
   rate = ka_17 * TNFRC2_FLIP_pCasp8_RIP_TRAF2
   with ka_17 (TNFR Complex2~FLIP~Procaspase-8~RIP~TRAF2 degradation ka) = 5.6e-05 second^-1
18. TNF~TNFR binding and release (protein complex formation): TNFR_E + TNF_E <=> TNF:TNFR_E
   rate = ka_18 * TNFR_E * TNF_E - kd_18 * TNF_TNFR_E
   with ka_18 (TNF~TNFR binding and release ka) = 0.00953471 10^-18 mole^-1 second^-1, kd_18 (TNF~TNFR binding and release kd) = 6.60377e-05 second^-1
19. TNF~TNFR~TRADD building (protein complex formation): TNF:TNFR_E + TRADD => TNF:TNFR:TRADD
   rate = ka_19 * TNF_TNFR_E * TRADD
   with ka_19 (TNF~TNFR~TRADD building ka) = 0.00427827 10^-18 mole^-1 second^-1
20. TNFR Complex1 building (protein complex formation): RIP + TRAF2 + TNF:TNFR:TRADD => TNFRC1
   rate = ka_20 * RIP * TRAF2 * TNF_TNFR_TRADD
   with ka_20 (TNFR Complex1 building ka) = 0.0976562 10^-18 mole^-2 second^-1
21. Receptor internalisation step1: TNFRC1 => TNFRCint1
   rate = ka_21 * TNFRC1
   with ka_21 (Receptor internalisation step1 ka) = 0.001135 second^-1
22. Receptor internalisation step2: TNFRCint1 => RIP + TRAF2 + TNFRCint2
   rate = ka_22 * TNFRCint1
   with ka_22 (Receptor internalisation step2 ka) = 0.001135 second^-1
23. Receptor internalisation step3: 2 FADD + TNFRCint2 => TNFRCint3
   rate = ka_23 * FADD^2 * TNFRCint2
   with ka_23 (Receptor internalisation step3 ka) = 0.0118534 10^-18 mole^-2 second^-1
24. Receptor internalisation step4: TNFRCint3 => TNFRC2
   rate = ka_24 * TNFRCint3
   with ka_24 (Receptor internalisation step4 ka) = 0.1135 second^-1
25. FLIP recruitment to TNFR Complex2 (protein complex formation): TNFRC2 + FLIP => TNFRC2:FLIP
   rate = ka_25 * TNFRC2 * FLIP
   with ka_25 (FLIP recruitment to TNFR Complex2 ka) = 0.3125 10^-18 mole^-1 second^-1
26. FLIP recruitment to TNFR Complex2~FLIP (protein complex formation): FLIP + TNFRC2:FLIP => TNFRC2:FLIP:FLIP
   rate = ka_26 * FLIP * TNFRC2_FLIP
   with ka_26 (FLIP recruitment to TNFR Complex2~FLIP ka) = 0.3125 10^-18 mole^-1 second^-1
27. Procaspase-8 recruitment to TNFR Complex2 (protein complex formation): TNFRC2 + pCasp8 => TNFRC2:pCasp8
   rate = ka_27 * TNFRC2 * pCasp8
   with ka_27 (Procaspase-8 recruitment to TNFR Complex2 ka) = 0.03125 10^-18 mole^-1 second^-1
28. Procaspase-8 recruitment to TNFR Complex2~Procaspase-8 (protein complex formation): TNFRC2:pCasp8 + pCasp8 => TNFRC2:pCasp8:pCasp8
   rate = ka_28 * TNFRC2_pCasp8 * pCasp8
   with ka_28 (Procaspase-8 recruitment to TNFR Complex2~Procaspase-8 ka) = 0.03125 10^-18 mole^-1 second^-1
29. Caspase-8 activation by TNFR Complex2 (dissociation): TNFRC2:pCasp8:pCasp8 => TNFRC2 + Casp8
   rate = ka_29 * TNFRC2_pCasp8_pCasp8
   with ka_29 (Caspase-8 activation by TNFR Complex2 ka) = 0.45 second^-1
30. FLIP recruitment to TNFR Complex2~Procaspase-8 (protein complex formation): FLIP + TNFRC2:pCasp8 => TNFRC2:FLIP:pCasp8
   rate = ka_30 * FLIP * TNFRC2_pCasp8
   with ka_30 (FLIP recruitment to TNFR Complex2~Procaspase-8 ka) = 0.3125 10^-18 mole^-1 second^-1
31. Procaspase-8 recruitment to TNFR Complex2~FLIP (protein complex formation): TNFRC2:FLIP + pCasp8 => TNFRC2:FLIP:pCasp8
   rate = ka_31 * TNFRC2_FLIP * pCasp8
   with ka_31 (Procaspase-8 recruitment to TNFR Complex2~FLIP ka) = 0.3125 10^-18 mole^-1 second^-1
32. Caspase-8 activation by TNFR Complex2~FLIP~Procaspase-8 (dissociation): TNFRC2:FLIP:pCasp8 => TNFRC2 + Casp8
   rate = ka_32 * TNFRC2_FLIP_pCasp8
   with ka_32 (Caspase-8 activation by TNFR Complex2~FLIP~Procaspase-8 ka) = 0.3 second^-1
33. RIP~TRAF2 recruitment at TNFR Complex2~FLIP~Procaspase-8 (protein complex formation): RIP + TRAF2 + TNFRC2:FLIP:pCasp8 => TNFRC2:FLIP:pCasp8:RIP:TRAF2
   rate = ka_33 * RIP * TRAF2 * TNFRC2_FLIP_pCasp8
   with ka_33 (RIP~TRAF2 recruitment at TNFR Complex2~FLIP~Procaspase-8 ka) = 0.00976562 10^-18 mole^-2 second^-1
34. IKK activation by TNFR Complex2~FLIP~Procaspase-8~RIP~TRAF2 (stimulation): IKK => IKKa
   modifier: TNFRC2:FLIP:pCasp8:RIP:TRAF2 (raises the rate)
   rate = ka_34 * TNFRC2_FLIP_pCasp8_RIP_TRAF2 * IKK
   with ka_34 (IKK activation by TNFR Complex2~FLIP~Procaspase-8~RIP~TRAF2 ka) = 0.03125 10^-18 mole^-1 second^-1
35. IKK turnover: (nothing) => IKK
   rate = ka_35 - kd_35 * IKK
   with ka_35 (IKK turnover ka) = 6.4e-05 10^-18 mole second^-1, kd_35 (IKK turnover kd) = 0.0001 second^-1
36. NF-kappaB turnover: (nothing) => NFkB
   rate = ka_36 - kd_36 * NFkB
   with ka_36 (NF-kappaB turnover ka) = 1.6e-06 10^-18 mole second^-1, kd_36 (NF-kappaB turnover kd) = 0.0001 second^-1
37. FLIP turnover: (nothing) => FLIP
   rate = ka_37 - kd_37 * FLIP
   with ka_37 (FLIP turnover ka) = 2.24902e-06 10^-18 mole second^-1, kd_37 (FLIP turnover kd) = 0.0001 second^-1
38. XIAP turnover: (nothing) => XIAP
   rate = ka_38 - kd_38 * XIAP
   with ka_38 (XIAP turnover ka) = 0.000772256 10^-18 mole second^-1, kd_38 (XIAP turnover kd) = 0.0001 second^-1
39. A20 turnover: (nothing) => A20
   rate = ka_39 - kd_39 * A20
   with ka_39 (A20 turnover ka) = 9.6e-06 10^-18 mole second^-1, kd_39 (A20 turnover kd) = 0.0001 second^-1
40. IKK* degradation (degradation): IKKa => (nothing)
   rate = ka_40 * IKKa
   with ka_40 (IKK* degradation ka) = 0.0001 second^-1
41. IkappaBalpha~NF-kappaB complex degradation (degradation): IkBa:NFkB => (nothing)
   rate = ka_41 * IkBa_NFkB
   with ka_41 (IkappaBalpha~NF-kappaB complex degradation ka) = 0.0001 second^-1
42. nuclear NF-kappaB degradation (degradation): NFkB_N => (nothing)
   rate = ka_42 * NFkB_N
   with ka_42 (nuclear NF-kappaB degradation ka) = 0.0001 second^-1
43. IkappaBalpha-mRNA degradation (degradation): IkBa_mRNA => (nothing)
   rate = ka_43 * IkBa_mRNA
   with ka_43 (IkappaBalpha-mRNA degradation ka) = 0.000394201 second^-1
44. IkappaBalpha degradation (degradation): IkBa => (nothing)
   rate = ka_44 * IkBa
   with ka_44 (IkappaBalpha degradation ka) = 0.00154022 second^-1
45. free nuclear IkappaBalpha degradation (degradation): IkBa_N => (nothing)
   rate = ka_45 * IkBa_N
   with ka_45 (free nuclear IkappaBalpha degradation ka) = 0.0001 second^-1
46. nuclear IkappaBalpha~NF-kappaB complex degradation (degradation): IkBa:NFkB_N => (nothing)
   rate = ka_46 * IkBa_NFkB_N
   with ka_46 (nuclear IkappaBalpha~NF-kappaB complex degradation ka) = 0.0001 second^-1
47. P-IkappaBa degradation (degradation): PIkBa => (nothing)
   rate = ka_47 * PIkBa
   with ka_47 (P-IkappaBa degradation ka) = 0.0115517 second^-1
48. A20-mRNA degradation (degradation): A20_mRNA => (nothing)
   rate = ka_48 * A20_mRNA
   with ka_48 (A20-mRNA degradation ka) = 0.000470498 second^-1
49. XIAP-mRNA degradation (degradation): XIAP_mRNA => (nothing)
   rate = ka_49 * XIAP_mRNA
   with ka_49 (XIAP-mRNA degradation ka) = 0.000104931 second^-1
50. FLIP-mRNA degradation (degradation): FLIP_mRNA => (nothing)
   rate = ka_50 * FLIP_mRNA
   with ka_50 (FLIP-mRNA degradation ka) = 0.000165744 second^-1
51. IKK activation by TNFR Complex1 (stimulation): IKK => IKKa
   modifier: TNFRC1 (raises the rate)
   rate = ka_51 * TNFRC1 * IKK
   with ka_51 (IKK activation by TNFR Complex1 ka) = 93.75 10^-18 mole^-1 second^-1
52. IKK* inactivation (inhibition): IKKa => IKK
   rate = ka_52 * IKKa
   with ka_52 (IKK* inactivation ka) = 0.1 second^-1
53. TNFR Complex1 inactivation by A20 (inhibition): TNFRC1 => TRAF2 + TNF:TNFR:TRADD
   modifier: A20 (raises the rate)
   rate = ka_53 * TNFRC1 * A20
   with ka_53 (TNFR Complex1 inactivation by A20 ka) = 0.00625 10^-18 mole^-1 second^-1
54. IkappaBalpha NF-kappaB association (protein complex formation): NFkB + IkBa => IkBa:NFkB
   rate = ka_54 * NFkB * IkBa
   with ka_54 (IkappaBalpha NF-kappaB association ka) = 1.25 10^-18 mole^-1 second^-1
55. release and degradation of bound IkappaBalpha (degradation): IkBa:NFkB => NFkB + PIkBa
   modifier: IKKa (raises the rate)
   rate = ka_55 * IKKa * IkBa_NFkB
   with ka_55 (release and degradation of bound IkappaBalpha ka) = 0.104167 10^-18 mole^-1 second^-1
56. NF-kappaB nuclear translocation (transport): NFkB => NFkB_N
   rate = ka_56 * NFkB
   with ka_56 (NF-kappaB nuclear translocation ka) = 0.0125 second^-1
57. IkappaBalpha-mRNA transcription (transcription): (nothing) => IkBa_mRNA
   modifier: NFkB_N (raises the rate)
   rate = ka_57 * NFkB_N
   with ka_57 (IkappaBalpha-mRNA transcription ka) = 3.0303e-05 second^-1
58. IkappaBalpha translation (translation): (nothing) => IkBa
   modifier: IkBa_mRNA (raises the rate)
   rate = ka_58 * IkBa_mRNA
   with ka_58 (IkappaBalpha translation ka) = 0.0606061 second^-1
59. IkappaBalpha nuclear translocation (protein complex formation): IkBa <=> IkBa_N
   rate = ka_59 * IkBa - kd_59 * IkBa_N
   with ka_59 (IkappaBalpha nuclear translocation ka) = 0.005 second^-1, kd_59 (IkappaBalpha nuclear translocation kd) = 0.00257576 second^-1
60. IkappaBalpha binding NF-kappaB in nucleus (protein complex formation): NFkB_N + IkBa_N => IkBa:NFkB_N
   rate = ka_60 * NFkB_N * IkBa_N
   with ka_60 (IkappaBalpha binding NF-kappaB in nucleus ka) = 1.4348 10^-18 mole^-1 second^-1
61. IkappaBalpha_NF-kappaB N-C export (transport): IkBa:NFkB_N => IkBa:NFkB
   rate = ka_61 * IkBa_NFkB_N
   with ka_61 (IkappaBalpha_NF-kappaB N-C export ka) = 0.0151515 second^-1
62. A20-mRNA transcription (transcription): (nothing) => A20_mRNA
   modifier: NFkB_N (raises the rate)
   rate = ka_62 * NFkB_N
   with ka_62 (A20-mRNA transcription ka) = 3.78788e-05 second^-1
63. A20 translation (translation): (nothing) => A20
   modifier: A20_mRNA (raises the rate)
   rate = ka_63 * A20_mRNA
   with ka_63 (A20 translation ka) = 0.0151515 second^-1
64. XIAP-mRNA transcription (transcription): (nothing) => XIAP_mRNA
   modifier: NFkB_N (raises the rate)
   rate = ka_64 * NFkB_N
   with ka_64 (XIAP-mRNA transcription ka) = 3.33333e-05 second^-1
65. XIAP translation (translation): (nothing) => XIAP
   modifier: XIAP_mRNA (raises the rate)
   rate = ka_65 * XIAP_mRNA
   with ka_65 (XIAP translation ka) = 0.0506061 second^-1
66. FLIP-mRNA transcription (transcription): (nothing) => FLIP_mRNA
   modifier: NFkB_N (raises the rate)
   rate = ka_66 * NFkB_N
   with ka_66 (FLIP-mRNA transcription ka) = 3.33333e-05 second^-1
67. FLIP translation (translation): (nothing) => FLIP
   modifier: FLIP_mRNA (raises the rate)
   rate = ka_67 * FLIP_mRNA
   with ka_67 (FLIP translation ka) = 0.00687273 second^-1
68. Procaspase-8 turnover: (nothing) => pCasp8
   rate = ka_68 - kd_68 * pCasp8
   with ka_68 (Procaspase-8 turnover ka) = 0.000197531 10^-18 mole second^-1, kd_68 (Procaspase-8 turnover kd) = 6.17284e-05 second^-1
69. Procaspase-3 turnover: (nothing) => pCasp3
   rate = ka_69 - kd_69 * pCasp3
   with ka_69 (Procaspase-3 turnover ka) = 4.93827e-05 10^-18 mole second^-1, kd_69 (Procaspase-3 turnover kd) = 6.17284e-05 second^-1
70. Procaspase-6 turnover: (nothing) => pCasp6
   rate = ka_70 - kd_70 * pCasp6
   with ka_70 (Procaspase-6 turnover ka) = 3.95062e-06 10^-18 mole second^-1, kd_70 (Procaspase-6 turnover kd) = 6.17284e-05 second^-1
71. Caspase-8 degradation (degradation): Casp8 => (nothing)
   rate = ka_71 * Casp8
   with ka_71 (Caspase-8 degradation ka) = 5.78704e-05 second^-1
72. Caspase-3 degradation (degradation): Casp3 => (nothing)
   rate = ka_72 * Casp3
   with ka_72 (Caspase-3 degradation ka) = 5.78704e-05 second^-1
73. Caspase-6 degradation (degradation): Casp6 => (nothing)
   rate = ka_73 * Casp6
   with ka_73 (Caspase-6 degradation ka) = 5.78704e-05 second^-1
74. XIAP~Caspase-3 complex degradation (degradation): XIAP:Casp3 => (nothing)
   rate = ka_74 * XIAP_Casp3
   with ka_74 (XIAP~Caspase-3 complex degradation ka) = 5.78704e-05 second^-1
75. BAR turnover: (nothing) => BAR
   rate = ka_75 - kd_75 * BAR
   with ka_75 (BAR turnover ka) = 1.66603e-06 10^-18 mole second^-1, kd_75 (BAR turnover kd) = 5.78704e-06 second^-1
76. BAR~Caspase-8 complex degradation (degradation): BAR:Casp8 => (nothing)
   rate = ka_76 * BAR_Casp8
   with ka_76 (BAR~Caspase-8 complex degradation ka) = 5.78704e-05 second^-1
77. PARP turnover: PARP => (nothing)
   rate = ka_77 * PARP - kd_77
   with ka_77 (PARP turnover ka) = 5.78704e-06 second^-1, kd_77 (PARP turnover kd) = 9.64506e-06 10^-18 mole second^-1
78. CPARP degradation (degradation): cPARP => (nothing)
   rate = ka_78 * cPARP
   with ka_78 (CPARP degradation ka) = 5.78704e-06 second^-1
79. Caspase-3 activation (stimulation): pCasp3 => Casp3
   modifier: Casp8 (raises the rate)
   rate = ka_79 * pCasp3 * Casp8
   with ka_79 (Caspase-3 activation ka) = 0.015625 10^-18 mole^-1 second^-1
80. Caspase-6 activation (stimulation): pCasp6 => Casp6
   modifier: Casp3 (raises the rate)
   rate = ka_80 * pCasp6 * Casp3
   with ka_80 (Caspase-6 activation ka) = 0.009375 10^-18 mole^-1 second^-1
81. Caspase-8 activation (stimulation): pCasp8 => Casp8
   modifier: Casp6 (raises the rate)
   rate = ka_81 * pCasp8 * Casp6
   with ka_81 (Caspase-8 activation ka) = 0.0015625 10^-18 mole^-1 second^-1
82. XIAP~Caspase-3 complex formation (protein complex formation): XIAP + Casp3 <=> XIAP:Casp3
   rate = ka_82 * XIAP * Casp3 - kd_82 * XIAP_Casp3
   with ka_82 (XIAP~Caspase-3 complex formation ka) = 0.625 10^-18 mole^-1 second^-1, kd_82 (XIAP~Caspase-3 complex formation kd) = 0.001 second^-1
83. XIAP degradation due to Caspase-3 (degradation): XIAP => (nothing)
   modifier: Casp3 (raises the rate)
   rate = ka_83 * XIAP * Casp3
   with ka_83 (XIAP degradation due to Caspase-3 ka) = 1.875 10^-18 mole^-1 second^-1
84. XIAP~Caspase-3 complex breakup (dissociation): XIAP:Casp3 => XIAP
   rate = ka_84 * XIAP_Casp3
   with ka_84 (XIAP~Caspase-3 complex breakup ka) = 5e-05 second^-1
85. negative feedback loop Caspase-3 on TNFR Complex1 (inhibition): RIP => (nothing)
   modifier: Casp3 (raises the rate)
   rate = ka_85 * RIP * Casp3
   with ka_85 (negative feedback loop Caspase-3 on TNFR Complex1 ka) = 0.15625 10^-18 mole^-1 second^-1
86. FLIP degradation by Caspase-3 (degradation): FLIP => (nothing)
   modifier: Casp3 (raises the rate)
   rate = ka_86 * FLIP * Casp3
   with ka_86 (FLIP degradation by Caspase-3 ka) = 0.15625 10^-18 mole^-1 second^-1
87. PARP cleavage as Casp3 substrate (cleavage): PARP => cPARP
   modifier: Casp3 (raises the rate)
   rate = ka_87 * Casp3 * PARP
   with ka_87 (PARP cleavage as Casp3 substrate ka) = 0.1875 10^-18 mole^-1 second^-1
88. BAR~Caspase-8 complex formation (protein complex formation): BAR + Casp8 <=> BAR:Casp8
   rate = ka_88 * BAR * Casp8 - kd_88 * BAR_Casp8
   with ka_88 (BAR~Caspase-8 complex formation ka) = 0.520833 10^-18 mole^-1 second^-1, kd_88 (BAR~Caspase-8 complex formation kd) = 0.001 second^-1